Compound: Secbumeton
KEGG compound C19106

Properties:
- Formula: C10H19N5O
- Exact mass: 225.1590
- Mol weight: 225.29

Classification:
- Pesticides > Obsolete pesticides > Herbicides > Triazine herbicides

Cross-references:
- CAS: 26259-45-0
- PubChem: 124489778
- ChEBI: 82228
